n-propylbenzene
Xenopus laevis, Comparative Toxicogenomics Database, MeSH C024268

Interactions in context:
- n-propylbenzene results in decreased activity of [GRIN1 protein binds to GRIN2A protein] (PMID 11090101)
- n-propylbenzene results in decreased activity of [GRIN1 protein binds to GRIN2B protein] (PMID 11090101)
